Elongin Complex (Elongin Complex [nucleoplasm])
Signalling relations curated in SPIKE. Organism: Homo sapiens.
Generated from Reactome Elongin_Complex__nucleoplasm_1

Biochimica et Biophysica Acta 1377.1998.M49.M54

- Complex with members: Elongin B:C complex, ELOA